Postn: innate immunity interactions
Curated in InnateDB. Organism: Mus musculus.

- Ebf1 physically associates with Postn promoter (physical association; Postn DNA). chromatin immunoprecipitation assay, fibroblast, bone marrow stromal cell line, PMID 17374609